Caption: Schematic representation of the mitotic cell cycle in plants. At the G1 phase, D-type cyclins (CYCD) interact with the A-type CDK (CDKA), forming the CDKA/CYCD complex. The activity of CDKA/CYCD complex can be negatively regulated by KPR and SIM proteins. Once activation, this complex phosphorylates RBR to release the transcript factor E2Fa/b-DP. This E2Fa/b-DP complex binds to the E2F box and activate the transcription of S phase genes. At the G2 and M phase S, CYCA and CYCB are strongly expressed and their gene products assemble with CDKA and CDKB. The CYCD can also associate with CDKs. At the beginning of G2 phase, CDK activity are inhibited because of the phosphorylation of Y14 and T15 site by WEEI kinase. The CDC25-related kinase, which removes the inhibitory phosphate groups, still needs to be identified. Once the CDK/CYC complex are active, they phosphorylate MYB3R transcription factors and activate mitotic genes’ transcription. Mitotic exit requires anaphase-promoting complex (APC), which degrades cyclins through ubiquitin-proteasome pathway.
Paper: Cell Cycle Regulation in the Plant Response to Stress. Feifei Qi, et al. Front Plant Sci. 2019;10:1765. PMC7002440, F1
Pathway figure: Mitotic cell cycle in plants
